Novobiocin biosynthesis in Saccharomyces cerevisiae S288C
Subsystem of Smallbone2013 - Yeast metabolic model with modular rate law, merged with Pritchard 2002 (BioModels BIOMD0000000473), a genome-scale metabolic model of Saccharomyces cerevisiae S288C. It holds 1 reaction.
The model assigns no subsystems; reactions are grouped by the KEGG pathway of their KEGG reaction, so a group may be only a fragment of its pathway.

1. tyrosine transaminase
   3-(4-hydroxyphenyl)pyruvate + L-glutamate <-> 2-oxoglutarate + L-tyrosine  (cell)